GPB2 (SGD:S000000052)
GO-CAM causal activity model. Organism: Saccharomyces cerevisiae S288C.

Annotated activities:
- GPB2 has GTPase activating protein binding; input IRA1 [physical interaction: PMID 16793550]
- GPB2 has cAMP-dependent protein kinase inhibitor activity [genetic interaction: PMID 16924114]
- GPB2 acts in pseudohyphal growth [mutant phenotype: PMID 12150916]
- GPB2 acts in invasive growth in response to glucose limitation [genetic interaction: PMID 12150916]
- GPB2 acts in ascospore formation [high throughput mutant phenotypic: PMID 12586695]
- GPB2 acts in glucose mediated signaling pathway [genetic interaction: PMID 12150916]
- GPB2 acts in negative regulation of Ras protein signal transduction [genetic interaction: PMID 16793550]
Other statements:
- GPB2 (located in cytoplasm) [high throughput direct assay: PMID 14562095]
- GPB2 (located in mitochondrion) [high throughput direct assay: PMID 14562095]
- GPB2 (located in plasma membrane) [direct assay: PMID 16030250]